A biochemical reaction

Equation:
S-Adenosyl-L-methionine + (S)-6-O-Methylnorlaudanosoline <=> S-Adenosyl-L-homocysteine + (S)-Nororientaline

Compounds:
- S-Adenosyl-L-methionine (C00019, C15H22N6O5S)
- S-Adenosyl-L-homocysteine (C00021, C14H20N6O5S)
- (S)-6-O-Methylnorlaudanosoline (C06517, C17H19NO4)
- (S)-Nororientaline (C06518, C18H21NO4)

Substrate-product pairs:
- S-Adenosyl-L-methionine / S-Adenosyl-L-homocysteine (RC00003)
- (S)-6-O-Methylnorlaudanosoline / (S)-Nororientaline (RC00392)

Pathways:
- Isoquinoline alkaloid biosynthesis (map00950)

The reaction described above: S-adenosyl-L-methionine:6-O-methylnorlaudanosoline 5'-O-methyltransferase
KEGG reaction R05213

Enzymes:
- 6-O-methylnorlaudanosoline 5'-O-methyltransferase (EC 2.1.1.121)
